adenosine deaminase
Rhea reaction RHEA:24408

Enzyme classification: EC 3.5.4.4, adenosine deaminase
Equation: adenosine + H2O + H(+) = inosine + NH4(+)
Left side:
- adenosine: CHEBI:16335; formula C10H13N5O4, charge 0; SMILES Nc1ncnc2c1ncn2[C@@H]1O[C@H](CO)[C@@H](O)[C@H]1O
- H2O [water]: CHEBI:15377; formula H2O, charge 0; SMILES O
- H(+) [hydron]: CHEBI:15378; formula H, charge 1; SMILES [H+]
Right side:
- inosine: CHEBI:17596; formula C10H12N4O5, charge 0; SMILES OC[C@H]1O[C@@H](n2cnc3c(O)ncnc32)[C@H](O)[C@@H]1O
- NH4(+) [ammonium]: CHEBI:28938; formula H4N, charge 1; SMILES [NH4+]
Reaction SMILES (left to right): NC1=C2N=CN([C@@H]3O[C@H](CO)[C@@H](O)[C@H]3O)C2=NC=N1.[H]O[H].[H+]>>OC[C@H]1O[C@@H](N2C=NC3=C(O)N=CN=C32)[C@H](O)[C@@H]1O.[H][N+]([H])([H])[H]
Status: approved, chemically balanced.
Gene Ontology function: GO:0004000 adenosine deaminase activity
Cross-references: EcoCyc ADENODEAMIN-RXN; MetaCyc ADENODEAMIN-RXN; Reactome R-HSA-5693346.2; Reactome R-HSA-74241.7; KEGG R01560

Enzymes curated in Swiss-Prot (174 proteins, 165 organisms):
- Aedes albopictus (Asian tiger mosquito) (Stegomyia albopicta): Adenosine deaminase (Q5MIX2; experimental; PMID:37794048)
- Aplysia californica (California sea hare): Adenosine deaminase AGSA (P15287; experimental; PMID:14559158)
- Escherichia coli (strain K12): add, Adenosine deaminase (P22333; physiological direction left-to-right; experimental; PMID:1998686, PMID:357905); pgeF, Peptidoglycan editing factor PgeF (P33644; experimental; PMID:31978345)
- Gallus gallus (Chicken): ADA2, Adenosine deaminase 2 (P84520; experimental; PMID:14990221); ADA, Adenosine deaminase (Q5ZKP6; physiological direction left-to-right; by similarity)
- Geobacillus stearothermophilus (strain DSM 13240 / CIP 106956 / 10): pgeF, Peptidoglycan editing factor PgeF (P84138; experimental; PMID:31978345)
- Helicobacter pylori (strain ATCC 700392 / 26695) (Campylobacter pylori): HP_0267, Adenosine deaminase (O25046; experimental; PMID:23825549)
- Homo sapiens (Human): ADA, Adenosine deaminase (P00813; physiological direction left-to-right; experimental; PMID:16670267, PMID:23193172, PMID:26166670, PMID:8452534, PMID:9361033); LACC1, Purine nucleoside phosphorylase LACC1 (Q8IV20; physiological direction left-to-right; experimental; PMID:31978345); ADA2, Adenosine deaminase 2 (Q9NZK5; experimental; PMID:15926889, PMID:20453107)
- Lutzomyia longipalpis (Sand fly): ADA, Adenosine deaminase (Q9NC65; experimental; PMID:10864517)
- Methanocaldococcus jannaschii (strain ATCC 43067 / DSM 2661 / JAL-1 / JCM 10045 / NBRC 100440) (Methanococcus jannaschii): dadD, 5'-deoxyadenosine deaminase (Q58936; physiological direction left-to-right; experimental; PMID:24375099)
- Mus musculus (Mouse): Ada, Adenosine deaminase (P03958; physiological direction left-to-right; experimental; PMID:10720488, PMID:8634299, PMID:8672487, PMID:8942668, PMID:9272950); Lacc1, Purine nucleoside phosphorylase LACC1 (Q8BZT9; physiological direction left-to-right; by similarity)
- Phlebotomus duboscqi (Sandfly): M73, Adenosine deaminase (Q06K61; experimental; PMID:17297134)
- Plasmodium berghei (strain Anka): ADA, Adenosine deaminase (A0A509ALD0; experimental; PMID:19728741)
- Plasmodium cynomolgi (strain B): ADA, Adenosine deaminase (K6UCV4; experimental; PMID:19728741)
- Plasmodium falciparum (isolate 3D7): ADA, Adenosine deaminase (Q8IJA9; experimental; PMID:19728741, PMID:31002765)
- Plasmodium gallinaceum: ADA, Adenosine deaminase (A0A0K1SC59; experimental; PMID:19728741)
- Plasmodium knowlesi: ADA, Adenosine deaminase (A0A1Y3DYH2; experimental; PMID:19728741)
- Plasmodium vivax (strain Salvador I): ADA, Adenosine deaminase (A5KE01; experimental; PMID:19728741)
- Rattus norvegicus (Rat): Ada, Adenosine deaminase (Q920P6; physiological direction left-to-right; experimental; PMID:19900420)
- Streptomyces coelicolor (strain ATCC BAA-471 / A3(2) / M145): add1, Adenosine deaminase 1 (Q9AK25; physiological direction left-to-right; experimental; PMID:21511036); add2, Adenosine deaminase 2 (Q9X7T2; physiological direction left-to-right; by sequence model)
- Xenopus laevis (African clawed frog): ada2, Adenosine deaminase 2 (Q2VQV9; experimental; PMID:18032387); ada, Adenosine deaminase (Q6GP70; physiological direction left-to-right; by similarity)
- Aliivibrio fischeri (strain ATCC 700601 / ES114) (Vibrio fischeri): add, Adenosine deaminase (Q5E8Q8; physiological direction left-to-right; by sequence model)
- Aliivibrio fischeri (strain MJ11) (Vibrio fischeri): add, Adenosine deaminase (B5FFC4; physiological direction left-to-right; by sequence model)
- Bos taurus (Bovine): ADA, Adenosine deaminase (P56658; physiological direction left-to-right; by similarity)
- Clostridium acetobutylicum (strain ATCC 824 / DSM 792 / JCM 1419 / IAM 19013 / LMG 5710 / NBRC 13948 / NRRL B-527 / VKM B-1787 / 2291 / W): add, Adenosine deaminase (Q97EV1; physiological direction left-to-right; by sequence model)
- Clostridium botulinum (strain 657 / Type Ba4): add, Adenosine deaminase (C3L357; physiological direction left-to-right; by sequence model)
- Clostridium botulinum (strain ATCC 19397 / Type A): add, Adenosine deaminase (A7FSN7; physiological direction left-to-right; by sequence model)
- Clostridium botulinum (strain Hall / ATCC 3502 / NCTC 13319 / Type A): add, Adenosine deaminase (A5I0I2; physiological direction left-to-right; by sequence model)
- Clostridium botulinum (strain Kyoto / Type A2): add, Adenosine deaminase (C1FVJ1; physiological direction left-to-right; by sequence model)
- Clostridium botulinum (strain Langeland / NCTC 10281 / Type F): add, Adenosine deaminase (A7GC28; physiological direction left-to-right; by sequence model)
- Clostridium botulinum (strain Loch Maree / Type A3): add, Adenosine deaminase (B1KY93; physiological direction left-to-right; by sequence model)
- Clostridium botulinum (strain Okra / Type B1): add, Adenosine deaminase (B1IHX4; physiological direction left-to-right; by sequence model)
- Clostridium kluyveri (strain ATCC 8527 / DSM 555 / NBRC 12016 / NCIMB 10680 / K1): add, Adenosine deaminase (A5N6F5; physiological direction left-to-right; by sequence model)
- Clostridium kluyveri (strain NBRC 12016): add, Adenosine deaminase (B9DZX5; physiological direction left-to-right; by sequence model)
- Clostridium perfringens (strain 13 / Type A): add, Adenosine deaminase (Q8XHH8; physiological direction left-to-right; by sequence model)
- Clostridium perfringens (strain ATCC 13124 / DSM 756 / JCM 1290 / NCIMB 6125 / NCTC 8237 / Type A): add, Adenosine deaminase (Q0TME7; physiological direction left-to-right; by sequence model)
- Clostridium perfringens (strain SM101 / Type A): add, Adenosine deaminase (Q0SQ45; physiological direction left-to-right; by sequence model)
- Danio rerio (Zebrafish) (Brachydanio rerio): ada2a, Adenosine deaminase 2-A (P58781); ada, Adenosine deaminase (Q6DG22; physiological direction left-to-right; by similarity)
- Dictyostelium discoideum (Social amoeba): ada, Probable adenosine deaminase (Q54KF3); ADA2, Adenosine deaminase 2 (Q553U5)
- Edwardsiella ictaluri (strain 93-146): add, Adenosine deaminase (C5BDE0; physiological direction left-to-right; by sequence model)
- Enterobacter sp. (strain 638): add, Adenosine deaminase (A4W9X4; physiological direction left-to-right; by sequence model)
- Enterococcus faecalis (strain ATCC 700802 / V583): add, Adenosine deaminase (Q839J4; physiological direction left-to-right; by sequence model)
- Erwinia tasmaniensis (strain DSM 17950 / CFBP 7177 / CIP 109463 / NCPPB 4357 / Et1/99): add, Adenosine deaminase (B2VK11; physiological direction left-to-right; by sequence model)
- Escherichia coli (strain 55989 / EAEC): add, Adenosine deaminase (B7L5H5; physiological direction left-to-right; by sequence model)
- Escherichia coli (strain ATCC 8739 / DSM 1576 / NBRC 3972 / NCIMB 8545 / WDCM 00012 / Crooks): add, Adenosine deaminase (B1IQD2; physiological direction left-to-right; by sequence model)
- Escherichia coli (strain K12 / DH10B): add, Adenosine deaminase (B1XF88; physiological direction left-to-right; by sequence model)
- Escherichia coli (strain K12 / MC4100 / BW2952): add, Adenosine deaminase (C4ZY85; physiological direction left-to-right; by sequence model)
- Escherichia coli (strain SE11): add, Adenosine deaminase (B6IB57; physiological direction left-to-right; by sequence model)
- Escherichia coli (strain SMS-3-5 / SECEC): add, Adenosine deaminase (B1LER3; physiological direction left-to-right; by sequence model)
- Escherichia coli (strain UTI89 / UPEC): add, Adenosine deaminase (Q1RBH5; physiological direction left-to-right; by sequence model)
- Escherichia coli O127:H6 (strain E2348/69 / EPEC): add, Adenosine deaminase (B7URW2; physiological direction left-to-right; by sequence model)
- Escherichia coli O139:H28 (strain E24377A / ETEC): add, Adenosine deaminase (A7ZM83; physiological direction left-to-right; by sequence model)
- Escherichia coli O157:H7: add, Adenosine deaminase (Q8X661; physiological direction left-to-right; by sequence model)
- Escherichia coli O157:H7 (strain EC4115 / EHEC): add, Adenosine deaminase (B5Z457; physiological direction left-to-right; by sequence model)
- Escherichia coli O17:K52:H18 (strain UMN026 / ExPEC): add, Adenosine deaminase (B7NB76; physiological direction left-to-right; by sequence model)
- Escherichia coli O1:K1 / APEC: add, Adenosine deaminase (A1ABG8; physiological direction left-to-right; by sequence model)
- Escherichia coli O45:K1 (strain S88 / ExPEC): add, Adenosine deaminase (B7M9X6; physiological direction left-to-right; by sequence model)
- Escherichia coli O6:H1 (strain CFT073 / ATCC 700928 / UPEC): add, Adenosine deaminase (Q8FH99; physiological direction left-to-right; by sequence model)
- Escherichia coli O6:K15:H31 (strain 536 / UPEC): add, Adenosine deaminase (Q0THK5; physiological direction left-to-right; by sequence model)
- Escherichia coli O7:K1 (strain IAI39 / ExPEC): add, Adenosine deaminase (B7NU11; physiological direction left-to-right; by sequence model)
- Escherichia coli O8 (strain IAI1): add, Adenosine deaminase (B7M0H9; physiological direction left-to-right; by sequence model)
- Escherichia coli O81 (strain ED1a): add, Adenosine deaminase (B7MVA0; physiological direction left-to-right; by sequence model)
- Escherichia coli O9:H4 (strain HS): add, Adenosine deaminase (A8A0G5; physiological direction left-to-right; by sequence model)
- Haemophilus ducreyi (strain 35000HP / ATCC 700724): add, Adenosine deaminase (Q7VNV1; physiological direction left-to-right; by sequence model)
- Klebsiella pneumoniae subsp. pneumoniae (strain ATCC 700721 / MGH 78578): add, Adenosine deaminase (A6T9W8; physiological direction left-to-right; by sequence model)
- Klebsiella variicola (strain 342) (Klebsiella pneumoniae): add, Adenosine deaminase (B5XWQ7; physiological direction left-to-right; by sequence model)
- Lacticaseibacillus casei (strain BL23) (Lactobacillus casei): add, Adenosine deaminase (B3W9T6; physiological direction left-to-right; by sequence model)
- Lacticaseibacillus paracasei (strain ATCC 334 / BCRC 17002 / CCUG 31169 / CIP 107868 / KCTC 3260 / NRRL B-441) (Lactobacillus paracasei): add, Adenosine deaminase (Q036B8; physiological direction left-to-right; by sequence model)
- Lactococcus lactis subsp. lactis (strain IL1403) (Streptococcus lactis): add, Adenosine deaminase (Q9CIR9; physiological direction left-to-right; by sequence model)
- Methanobrevibacter smithii (strain ATCC 35061 / DSM 861 / OCM 144 / PS): dadD, 5'-deoxyadenosine deaminase (A5UMN6; physiological direction left-to-right; by sequence model)
- Methanococcoides burtonii (strain DSM 6242 / NBRC 107633 / OCM 468 / ACE-M): dadD, 5'-deoxyadenosine deaminase (Q12WS1; physiological direction left-to-right; by sequence model)
- Methanococcus aeolicus (strain ATCC BAA-1280 / DSM 17508 / OCM 812 / Nankai-3): dadD, 5'-deoxyadenosine deaminase (A6UUG9; physiological direction left-to-right; by sequence model)
- Methanococcus maripaludis (strain C5 / ATCC BAA-1333): dadD, 5'-deoxyadenosine deaminase (A4FW32; physiological direction left-to-right; by sequence model)
- Methanococcus maripaludis (strain C6 / ATCC BAA-1332): dadD, 5'-deoxyadenosine deaminase (A9A9H3; physiological direction left-to-right; by sequence model)
- Methanococcus maripaludis (strain C7 / ATCC BAA-1331): dadD, 5'-deoxyadenosine deaminase (A6VH76; physiological direction left-to-right; by sequence model)
- Methanococcus maripaludis (strain DSM 14266 / JCM 13030 / NBRC 101832 / S2 / LL): dadD, 5'-deoxyadenosine deaminase (Q6LX61; physiological direction left-to-right; by sequence model)
- Methanococcus vannielii (strain ATCC 35089 / DSM 1224 / JCM 13029 / OCM 148 / SB): dadD, 5'-deoxyadenosine deaminase (A6UQD4; physiological direction left-to-right; by sequence model)
- Methanopyrus kandleri (strain AV19 / DSM 6324 / JCM 9639 / NBRC 100938): dadD, 5'-deoxyadenosine deaminase (Q8TYD4; physiological direction left-to-right; by sequence model)
- Methanoregula boonei (strain DSM 21154 / JCM 14090 / 6A8): dadD, 5'-deoxyadenosine deaminase (A7I6C5; physiological direction left-to-right; by sequence model)
- Methanosarcina acetivorans (strain ATCC 35395 / DSM 2834 / JCM 12185 / C2A): dadD, 5'-deoxyadenosine deaminase (Q8TRA4; physiological direction left-to-right; by sequence model)
- Methanosarcina barkeri (strain Fusaro / DSM 804): dadD, 5'-deoxyadenosine deaminase (Q466Q9; physiological direction left-to-right; by sequence model)
- Methanosarcina mazei (strain ATCC BAA-159 / DSM 3647 / Goe1 / Go1 / JCM 11833 / OCM 88) (Methanosarcina frisia): dadD, 5'-deoxyadenosine deaminase (Q8PUQ3; physiological direction left-to-right; by sequence model)
- Methanosphaera stadtmanae (strain ATCC 43021 / DSM 3091 / JCM 11832 / MCB-3): dadD, 5'-deoxyadenosine deaminase (Q2NHL6; physiological direction left-to-right; by sequence model)
- Methanospirillum hungatei JF-1 (strain ATCC 27890 / DSM 864 / NBRC 100397 / JF-1): dadD, 5'-deoxyadenosine deaminase (Q2FRU6; physiological direction left-to-right; by sequence model)
- Methanothermobacter thermautotrophicus (strain ATCC 29096 / DSM 1053 / JCM 10044 / NBRC 100330 / Delta H) (Methanobacterium thermoautotrophicum): dadD, 5'-deoxyadenosine deaminase (O27549; physiological direction left-to-right; by sequence model)
- Methanothrix thermoacetophila (strain DSM 6194 / JCM 14653 / NBRC 101360 / PT) (Methanosaeta thermophila): dadD, 5'-deoxyadenosine deaminase (A0B7V2; physiological direction left-to-right; by sequence model)
- Mycobacterium avium (strain 104): add, Adenosine deaminase (A0QKJ4; physiological direction left-to-right; by sequence model)
- Mycobacterium bovis (strain ATCC BAA-935 / AF2122/97): add, Adenosine deaminase (P63908; physiological direction left-to-right; by sequence model)
- Mycobacterium bovis (strain BCG / Pasteur 1173P2): add, Adenosine deaminase (A1KP00; physiological direction left-to-right; by sequence model)
- Mycobacterium leprae (strain Br4923): add, Adenosine deaminase (B8ZUW8; physiological direction left-to-right; by sequence model)
- Mycobacterium leprae (strain TN): add, Adenosine deaminase (Q9CCL9; physiological direction left-to-right; by sequence model)
- Mycobacterium marinum (strain ATCC BAA-535 / M): add, Adenosine deaminase (B2HDU8; physiological direction left-to-right; by sequence model)
- Mycobacterium sp. (strain JLS): add, Adenosine deaminase (A3PVY4; physiological direction left-to-right; by sequence model)
- Mycobacterium sp. (strain KMS): add, Adenosine deaminase (A1UCA4; physiological direction left-to-right; by sequence model)
- Mycobacterium sp. (strain MCS): add, Adenosine deaminase (Q1BCN9; physiological direction left-to-right; by sequence model)
- Mycobacterium tuberculosis (strain ATCC 25177 / H37Ra): add, Adenosine deaminase (A5U7Y8; physiological direction left-to-right; by sequence model)
- Mycobacterium tuberculosis (strain ATCC 25618 / H37Rv): add, Adenosine deaminase (P63907; physiological direction left-to-right; by sequence model)
- Mycobacterium ulcerans (strain Agy99): add, Adenosine deaminase (A0PNJ1; physiological direction left-to-right; by sequence model)
- Mycobacteroides abscessus (strain ATCC 19977 / DSM 44196 / CCUG 20993 / CIP 104536 / JCM 13569 / NCTC 13031 / TMC 1543 / L948) (Mycobacterium abscessus): add, Adenosine deaminase (B1MFZ9; physiological direction left-to-right; by sequence model)
- Mycolicibacterium gilvum (strain PYR-GCK) (Mycobacterium gilvum (strain PYR-GCK)): add, Adenosine deaminase (A4TEW1; physiological direction left-to-right; by sequence model)
- Mycolicibacterium paratuberculosis (strain ATCC BAA-968 / K-10) (Mycobacterium paratuberculosis): add, Adenosine deaminase (Q73UD0; physiological direction left-to-right; by sequence model)
- Mycolicibacterium vanbaalenii (strain DSM 7251 / JCM 13017 / BCRC 16820 / KCTC 9966 / NRRL B-24157 / PYR-1) (Mycobacterium vanbaalenii): add, Adenosine deaminase (A1T5H1; physiological direction left-to-right; by sequence model)
- Pectobacterium atrosepticum (strain SCRI 1043 / ATCC BAA-672) (Erwinia carotovora subsp. atroseptica): add, Adenosine deaminase (Q6D4X4; physiological direction left-to-right; by sequence model)
- Pectobacterium carotovorum subsp. carotovorum (strain PC1): add, Adenosine deaminase (C6DH28; physiological direction left-to-right; by sequence model)
- Photorhabdus laumondii subsp. laumondii (strain DSM 15139 / CIP 105565 / TT01) (Photorhabdus luminescens subsp. laumondii): add, Adenosine deaminase (Q7N4H5; physiological direction left-to-right; by sequence model)
- Pongo abelii (Sumatran orangutan) (Pongo pygmaeus abelii): ADA2, Adenosine deaminase 2 (Q5RC46)
- Proteus mirabilis (strain HI4320): add, Adenosine deaminase (B4EVZ1; physiological direction left-to-right; by sequence model)
- Pseudoalteromonas translucida (strain TAC 125): add, Adenosine deaminase (Q3IF68; physiological direction left-to-right; by sequence model)
- Salmonella agona (strain SL483): add, Adenosine deaminase (B5F6I4; physiological direction left-to-right; by sequence model)
- Salmonella dublin (strain CT_02021853): add, Adenosine deaminase (B5FIE1; physiological direction left-to-right; by sequence model)
- Salmonella enteritidis PT4 (strain P125109): add, Adenosine deaminase (B5QUG0; physiological direction left-to-right; by sequence model)
- Salmonella gallinarum (strain 287/91 / NCTC 13346): add, Adenosine deaminase (B5RAJ6; physiological direction left-to-right; by sequence model)
- Salmonella heidelberg (strain SL476): add, Adenosine deaminase (B4THP5; physiological direction left-to-right; by sequence model)
- Salmonella newport (strain SL254): add, Adenosine deaminase (B4T5A0; physiological direction left-to-right; by sequence model)
- Salmonella paratyphi C (strain RKS4594): add, Adenosine deaminase (C0Q502; physiological direction left-to-right; by sequence model)
- Salmonella schwarzengrund (strain CVM19633): add, Adenosine deaminase (B4TVC7; physiological direction left-to-right; by sequence model)
- Salmonella typhi: add, Adenosine deaminase (Q8Z6R2; physiological direction left-to-right; by sequence model)
- Salmonella typhimurium (strain LT2 / SGSC1412 / ATCC 700720): add, Adenosine deaminase (Q8ZPL9; physiological direction left-to-right; by sequence model)
- Serratia proteamaculans (strain 568): add, Adenosine deaminase (A8GE12; physiological direction left-to-right; by sequence model)
- Shewanella amazonensis (strain ATCC BAA-1098 / SB2B): add, Adenosine deaminase (A1S1P1; physiological direction left-to-right; by sequence model)
- Shewanella baltica (strain OS155 / ATCC BAA-1091): add, Adenosine deaminase (A3CYL9; physiological direction left-to-right; by sequence model)
- Shewanella baltica (strain OS185): add, Adenosine deaminase (A6WUH7; physiological direction left-to-right; by sequence model)
- Shewanella baltica (strain OS195): add, Adenosine deaminase (A9KWZ3; physiological direction left-to-right; by sequence model)
- Shewanella baltica (strain OS223): add, Adenosine deaminase (B8EDT7; physiological direction left-to-right; by sequence model)
- Shewanella denitrificans (strain OS217 / ATCC BAA-1090 / DSM 15013): add, Adenosine deaminase (Q12I24; physiological direction left-to-right; by sequence model)
- Shewanella frigidimarina (strain NCIMB 400): add, Adenosine deaminase (Q08A11; physiological direction left-to-right; by sequence model)
- Shewanella halifaxensis (strain HAW-EB4): add, Adenosine deaminase (B0TT81; physiological direction left-to-right; by sequence model)
- Shewanella loihica (strain ATCC BAA-1088 / PV-4): add, Adenosine deaminase (A3QJD9; physiological direction left-to-right; by sequence model)
- Shewanella oneidensis (strain ATCC 700550 / JCM 31522 / CIP 106686 / LMG 19005 / NCIMB 14063 / MR-1): add, Adenosine deaminase (Q8E8D4; physiological direction left-to-right; by sequence model)
- Shewanella pealeana (strain ATCC 700345 / ANG-SQ1): add, Adenosine deaminase (A8H819; physiological direction left-to-right; by sequence model)
- Shewanella piezotolerans (strain WP3 / JCM 13877): add, Adenosine deaminase (B8CV32; physiological direction left-to-right; by sequence model)
- Shewanella putrefaciens (strain CN-32 / ATCC BAA-453): add, Adenosine deaminase (A4YCD7; physiological direction left-to-right; by sequence model)
- Shewanella sp. (strain ANA-3): add, Adenosine deaminase (A0L2R5; physiological direction left-to-right; by sequence model)
- Shewanella sp. (strain MR-4): add, Adenosine deaminase (Q0HD92; physiological direction left-to-right; by sequence model)
- Shewanella sp. (strain MR-7): add, Adenosine deaminase (Q0HPH4; physiological direction left-to-right; by sequence model)
- Shewanella sp. (strain W3-18-1): add, Adenosine deaminase (A1RDZ6; physiological direction left-to-right; by sequence model)
- Shewanella woodyi (strain ATCC 51908 / MS32): add, Adenosine deaminase (B1KHA6; physiological direction left-to-right; by sequence model)
- Shigella boydii serotype 18 (strain CDC 3083-94 / BS512): add, Adenosine deaminase (B2U2C1; physiological direction left-to-right; by sequence model)
- Shigella boydii serotype 4 (strain Sb227): add, Adenosine deaminase (Q320Y0; physiological direction left-to-right; by sequence model)
- Shigella dysenteriae serotype 1 (strain Sd197): add, Adenosine deaminase (Q32FF0; physiological direction left-to-right; by sequence model)
- Shigella flexneri: add, Adenosine deaminase (Q83RC0; physiological direction left-to-right; by sequence model)
- Shigella flexneri serotype 5b (strain 8401): add, Adenosine deaminase (Q0T4F4; physiological direction left-to-right; by sequence model)
- Shigella sonnei (strain Ss046): add, Adenosine deaminase (Q3Z1X8; physiological direction left-to-right; by sequence model)
- Streptococcus agalactiae serotype III (strain NEM316): add, Adenosine deaminase (P63909; physiological direction left-to-right; by sequence model)
- Streptococcus agalactiae serotype Ia (strain ATCC 27591 / A909 / CDC SS700): add, Adenosine deaminase (Q3K2D4; physiological direction left-to-right; by sequence model)
- Streptococcus agalactiae serotype V (strain ATCC BAA-611 / 2603 V/R): add, Adenosine deaminase (P63910; physiological direction left-to-right; by sequence model)
- Streptococcus equi subsp. equi (strain 4047): add, Adenosine deaminase (C0M691; physiological direction left-to-right; by sequence model)
- Streptococcus equi subsp. zooepidemicus (strain H70): add, Adenosine deaminase (C0MHB1; physiological direction left-to-right; by sequence model)
- Streptococcus equi subsp. zooepidemicus (strain MGCS10565): add, Adenosine deaminase (B4U295; physiological direction left-to-right; by sequence model)
- Streptococcus mutans serotype c (strain ATCC 700610 / UA159): add, Adenosine deaminase (Q8DTN8; physiological direction left-to-right; by sequence model)
- Streptococcus thermophilus (strain ATCC BAA-250 / LMG 18311): add, Adenosine deaminase (Q5M4W6; physiological direction left-to-right; by sequence model)
- Streptococcus thermophilus (strain ATCC BAA-491 / LMD-9): add, Adenosine deaminase (Q03L81; physiological direction left-to-right; by sequence model)
- Sus scrofa (Pig): ADA2, Adenosine deaminase 2 (P58780)
- Vibrio atlanticus (strain LGP32) (Vibrio splendidus (strain Mel32)): add, Adenosine deaminase (B7VQ44; physiological direction left-to-right; by sequence model)
- Vibrio cholerae serotype O1 (strain ATCC 39315 / El Tor Inaba N16961): add, Adenosine deaminase (Q9KNI7; physiological direction left-to-right; by sequence model)
- Vibrio cholerae serotype O1 (strain ATCC 39541 / Classical Ogawa 395 / O395): add, Adenosine deaminase (A5F4Q2; physiological direction left-to-right; by sequence model)
- Vibrio cholerae serotype O1 (strain M66-2): add, Adenosine deaminase (C3LSH8; physiological direction left-to-right; by sequence model)
- Vibrio parahaemolyticus serotype O3:K6 (strain RIMD 2210633): add, Adenosine deaminase (Q87TF3; physiological direction left-to-right; by sequence model)
- Vibrio vulnificus (strain CMCP6): add, Adenosine deaminase (Q8D6Q8; physiological direction left-to-right; by sequence model)
- Vibrio vulnificus (strain YJ016): add, Adenosine deaminase (Q7MDL6; physiological direction left-to-right; by sequence model)
- Xenopus tropicalis (Western clawed frog) (Silurana tropicalis): ada, Adenosine deaminase (Q63ZU0; physiological direction left-to-right; by similarity)
- Yersinia enterocolitica serotype O:8 / biotype 1B (strain NCTC 13174 / 8081): add, Adenosine deaminase (A1JML4; physiological direction left-to-right; by sequence model)
- Yersinia pseudotuberculosis serotype I (strain IP32953): add, Adenosine deaminase (Q66AF0; physiological direction left-to-right; by sequence model)
- Yersinia pseudotuberculosis serotype IB (strain PB1/+): add, Adenosine deaminase (B2K4L5; physiological direction left-to-right; by sequence model)
- Yersinia pseudotuberculosis serotype O:1b (strain IP 31758): add, Adenosine deaminase (A7FHX5; physiological direction left-to-right; by sequence model)
- Yersinia pseudotuberculosis serotype O:3 (strain YPIII): add, Adenosine deaminase (B1JKL9; physiological direction left-to-right; by sequence model)

Literature: PMID:11223861, PMID:4927650, PMID:8439534, PMID:8452534, PMID:28258148, PMID:13303984, PMID:10718633
